ATE1 (SGD:S000002985)
Organism: Saccharomyces cerevisiae S288C
Type: Gene Ontology causal activity model

Annotated activities:
- ATE1 has arginyl-tRNA--protein transferase activity; part of ubiquitin-dependent protein catabolic process via the N-end rule pathway [PMID 2185248]
- ATE1 acts causally upstream of or within apoptotic process (part of cellular response to oxidative stress; occurs in mitochondrion) [PMID 40818972]
Other statements:
- ATE1 (located in cytoplasm) [PMID 14562095]